Roles and Future Perspectives of Chitinase 3-like 1 in Macrophage Polarization and the Development of Diseases
Potential Roles and Future Perspectives of Chitinase 3-like 1 in Macrophage Polarization and the Development of Diseases. Hailong Zhao, et al. Int J Mol Sci. 2023 Nov;24(22). PMC10671302, F4

Activation of signaling pathways and biological effects induced by CHI3L1 interaction with different receptors: The interaction of CHI3L1 from different sources with various receptor sets activates signaling pathways such as JNK, ERK, and PI3K, promoting the polarization and infiltration of M2 macrophages. This, in turn, leads to angiogenesis and tumor metastasis

Text mining of the figure suggests these Homo sapiens genes: VEGFA, TAM, CHI3L1, CD44, STAT6
